Relations of Homo sapiens CARM1 in Comparative Toxicogenomics Database, through Pathway Commons
Gene-to-gene relations here were derived automatically, often by joining two papers through a shared chemical. They need not mean that one gene acts on the other.

CARM1 controls expression of ALOX12 [PMID 23699174]; BNIP3 [PMID 23699174]; EPHX2 [PMID 23699174]; FTH1 [PMID 23699174]; GCLC [PMID 23699174]; GSN [PMID 20360387]; HSP90AA1 [PMID 23699174]; KRT1 [PMID 23699174]; MB [PMID 23699174]; PRDX3 [PMID 23699174]; SPINK1 [PMID 23699174]; TFF1 [PMID 14631847, 14675539, 16009131, 16087863, 20360387, 22056668 and 2 more]; TRAPPC6A [PMID 23699174].
CARM1 has its expression controlled by FGF2 [PMID 37664457]; NOG [PMID 27188386].
CARM1 has its state changed by ABCB1 [PMID 15861398, 19351845]; ABCG2 [PMID 19232821, 19351845]; ADCYAP1 [PMID 7733904, 20360387]; ADIPOQ [PMID 18931039, 19081562, 20360387]; ADRB1 [PMID 11562432, 12761341, 14502278, 14730417, 15060759, 17200720 and 3 more]; ADRB2 [PMID 10516654, 10952688, 11562432, 12920204, 14730417, 16036225 and 7 more]; ADRB3 [PMID 10952688, 14730417, 20360387]; AKR1B1 [PMID 19351845, 37257577]; AKR1C3 [PMID 19010312, 20036328, 20360387]; AVP [PMID 20360387, 20683494]; AVPR2 [PMID 20360387, 20683494, 33638691]; BMP15 [PMID 20360387, 22366471]; BMP2 [PMID 20360387, 23313114]; CALCA [PMID 15297469, 17295025, 18463244, 20360387]; CGA [PMID 19501113, 20360387, 20378682, 21642635, 22451503, 23071612 and 2 more]; CGB3 [PMID 8263139, 18191855, 19368227, 20130263, 20360387, 20667998 and 4 more]; CGB5 [PMID 8263139, 18191855, 19368227, 20130263, 20360387, 20667998 and 4 more]; CGB8 [PMID 8263139, 18191855, 19368227, 20130263, 20360387, 20667998 and 4 more]; CNR1 [PMID 10422789, 11730719, 17953657, 20360387, 27429655]; CNR2 [PMID 17558435, 20360387, 27429655]; COMT [PMID 15288375, 20360387]; CRH [PMID 20360387, 20702571]; CRHR1 [PMID 20360387, 20702571]; CYP19A1 [PMID 9435150, 16024248, 16030167, 16054388, 16569475, 20360387 and 4 more]; CYP1A1 [PMID 20360387, 31374317].
CARM1 has its state changed by CYP2C19 [PMID 9714305, 20360387]; DRD1 [PMID 20360387]; DRD2 [PMID 17958328, 20360387]; ESR1 [PMID 16061840, 19766106, 20360387]; ESR2 [PMID 19766106, 20360387]; ESRRA [PMID 20351196, 20360387]; FGF8 [PMID 20360387]; FGF9 [PMID 20360387, 22798350]; FSHB [PMID 8263139, 17028438, 18535249, 19081562, 19501113, 20360387 and 12 more]; FSHR [PMID 20360387]; GCG [PMID 20360387, 25191754]; GDF9 [PMID 20360387, 22366471]; GHRH [PMID 20360387, 22308467]; GIP [PMID 20360387, 25191754]; GIPR [PMID 20360387, 25191754]; GLP1R [PMID 20360387, 25191754]; GNAL [PMID 15598656, 20360387]; GNAS [PMID 11895442, 15598656, 20360387]; GPBAR1 [PMID 17963371, 20360387]; HCAR2 [PMID 17124637, 20360387, 20655299]; HCAR3 [PMID 19237584, 20360387]; HRH1 [PMID 2419744, 20360387]; HRH2 [PMID 9187264, 9681472, 12065605, 20360387]; HSD17B1 [PMID 16054388, 18855374, 20360387]; HSD17B12 [PMID 16166196, 17280614, 17641292, 20360387].
CARM1 has its state changed by HSD17B2 [PMID 16054388, 20360387]; HSD17B4 [PMID 16054388, 20360387]; HSD17B7 [PMID 16054388, 20360387]; HTR1A [PMID 11356925, 20360387, 20580787]; HTR1B [PMID 11134654, 20360387]; HTR7 [PMID 10720076, 14578406, 19509219, 20360387]; IGF1 [PMID 17656051, 19081562, 20360387, 21239528, 21315524, 22798350 and 2 more]; IGF2 [PMID 20360387, 24055520]; IL1B [PMID 8904084, 17709599, 20360387]; IL4 [PMID 12230500, 20360387]; LEP [PMID 11342529, 20360387]; LHB [PMID 6430271, 8263139, 19394185, 20360387, 23071612, 23433069 and 1 more]; LHCGR [PMID 20360387]; NAMPT [PMID 20360387, 23315983]; OGA; PDE4B [PMID 20360387]; PEBP1 [PMID 20360387, 26670611]; PRL [PMID 2943108, 12650681, 20360387]; PTGER2 [PMID 20360387]; PTGER4 [PMID 20360387]; PTHLH [PMID 10600786, 20360387]; SLC22A4 [PMID 19351845, 37453608]; SLC22A5 [PMID 19351845, 37453608]; SLC29A1 [PMID 20185188, 34919946]; SLC29A4 [PMID 19351845, 37453608].
CARM1 has its state changed by SLC6A2 [PMID 17234900, 20360387]; SLC6A3 [PMID 15764732, 17234900, 20360387]; SLC6A4 [PMID 17234900, 20360387]; SLC9A1 [PMID 19351845]; SST [PMID 20360387, 22056254]; SSTR2 [PMID 20360387, 22056254]; SULT1E1 [PMID 20360387]; TAAR1 [PMID 20360387]; TGFB1 [PMID 18635743, 20360387]; TNF [PMID 16030167, 20360387]; TSHB [PMID 20360387, 21072367, 21123444]; TSHR [PMID 20360387, 21123444]; VIP [PMID 7733904, 20360387]; VIPR2 [PMID 7733904, 20360387]; WNT5A [PMID 20360387, 20685861].
CARM1 is affected by 17beta-estradiol [PMID 19167446, 20360387, 31646340]; 3',5'-cyclic AMP [PMID 20360387]; Arsenic Trioxide [PMID 25419056]; CGP 52608 [PMID 28238834]; S-adenosyl-L-homocysteine [PMID 33577917]; all-trans-retinoic acid [PMID 33167477]; arsenite(3-) [PMID 31646340]; atrazine [PMID 22378314]; benzo[e]pyrene [PMID 30157460]; bisphenol A [PMID 37567409]; cadmium atom [PMID 31646340]; cobalt dichloride [PMID 19320972]; dorsomorphin [PMID 27188386]; doxorubicin [PMID 19351845, 29803840]; enzyme inhibitor [PMID 23301498]; ethyl methanesulfonate [PMID 23649840]; fulvestrant [PMID 31646340]; ivermectin [PMID 32959892]; lead(0) [PMID 28903495]; methapyrilene [PMID 30157460]; methyl methanesulfonate [PMID 23649840]; methylmercury chloride [PMID 26272509, 27188386]; paracetamol [PMID 22230336, 33387578]; ribavirin [PMID 34919946]; ribonucleotide.
CARM1 is affected by sodium arsenite [PMID 23699174, 32844245]; thimerosal [PMID 27188386]; valproic acid [PMID 29154799].
CARM1 is in a complex with EIF4E; ESR1; RORA; TFF1; TP53; VEGFA.